Reaction: EG12658-MONOMER (MNXM511694) + MONOMER0-2741 (MNXM570875) = G7575-MONOMER (MNXM521737) + MONOMER0-4171 (MNXM570882)
Not balanced or not checked.
Compounds:
- EG12658-MONOMER (MNXM511694; seedM:cpd29240)
- MONOMER0-2741 (MNXM570875; seedM:cpd29379)
- G7575-MONOMER (MNXM521737; seedM:cpd29281)
- MONOMER0-4171 (MNXM570882; seedM:cpd29385)

The same reaction in each source database:
- ModelSEED: G7575-MONOMER + MONOMER0-4171 = EG12658-MONOMER + MONOMER0-2741

Names: RXN0-5177.c

Source identifiers: ModelSEED rxn28668
MetaNetX MNXR178435
